ntf3 (ZFIN:ZDB-GENE-031118-66)
GO-CAM causal activity model. Organism: Danio rerio.

Annotated activities:
- ntf3 acts causally upstream of or within peripheral nervous system development [mutant phenotype: PMID 11023682]
- ntf3 acts causally upstream of or within negative regulation of programmed cell death [mutant phenotype: PMID 11023682]